Organism: Salmonella paratyphi B (strain ATCC BAA-1250 / SPB7)

Sub-pathway: D-glycero-alpha-D-manno-heptose 7-phosphate and D-glycero-beta-D-manno-heptose 7-phosphate from sedoheptulose 7-phosphate
Step 1 of 1: Phosphoheptose isomerase, gene gmhA (SPAB_03292), UniProt A9MY16, EC 5.3.1.28
  2 D-sedoheptulose 7-phosphate = D-glycero-alpha-D-manno-heptose 7-phosphate + D-glycero-beta-D-manno-heptose 7-phosphate [RHEA:27489]
  Cofactors: Zn(2+)
  Location: Cytoplasm
  Evidence for the pathway: by sequence model

Pathway: D-glycero-D-manno-heptose 7-phosphate biosynthesis (carbohydrate biosynthesis) in Salmonella paratyphi B (strain ATCC BAA-1250 / SPB7).
